# cholest-4-en-3-one,reduced-2Fe-2S]-ferredoxin:oxygen oxidoreductase [(25R)-3-oxocholest-4-en-26-oate forming]
KEGG reaction R11361

Equation:
Cholest-4-en-3-one + 6 Reduced [2Fe-2S] ferredoxin + 3 Oxygen <=> (25R)-3-Oxocholest-4-en-26-oate + 6 Oxidized [2Fe-2S] ferredoxin + 4 H2O

Compounds:
* H2O (C00001, H2O)
* Oxygen (C00007, O2)
* Cholest-4-en-3-one (C00599, C27H44O)
* (25R)-3-Oxocholest-4-en-26-oate (C20839, C27H42O3)
* Reduced [2Fe-2S] ferredoxin (C22150)
* Oxidized [2Fe-2S] ferredoxin (C22151)

Substrate-product pairs:
* Cholest-4-en-3-one / (25R)-3-Oxocholest-4-en-26-oate (RC03368)

Pathways:
* Steroid degradation (map00984)
* Microbial metabolism in diverse environments (map01120)

Enzymes:
* cholest-4-en-3-one 26-monooxygenase [(25R)-3-oxocholest-4-en-26-oate forming] (EC 1.14.15.28)

Orthologs:
* cholest-4-en-3-one 26-monooxygenase (CYP142, K16046)

Comment:
* three-step reaction (see R11358+R11359+R11360)

Cross-references:
* RHEA: 49999
